MNXR172995: reaction in the MetaNetX namespace

Reaction: Carvacryl glucoside (MNXM1100260) + UDP (MNXM1102128) = UDP-alpha-D-glucose (MNXM1364019) + carvacrol (MNXM45733)
Not balanced or not checked.
EC numbers: 2.4.1

The same reaction in each source database:
- SABIO-RK 15224: UDPglucose + Carvacrol = UDP + Carvacryl glucoside
